Rps6ka3 (MGI:MGI:104557)
GO-CAM causal activity model. Organism: Mus musculus.

Annotated activities:
- Rps6ka3 has protein serine/threonine kinase activity [PMID 12016217]